Pde12: innate immunity interactions
Curated in InnateDB. Organism: Mus musculus.

- Stat4 interacts with Pde12 (transcriptional regulation; Pde12 dna). chromatin immunoprecipitation array, CD4-positive helper T cell, PMID 19710469